Cofactor Regeneration in Synechococcus elongatus PCC 7942
Subsystem of iJB785, a genome-scale metabolic model of Synechococcus elongatus PCC 7942. It holds 3 reactions and 3 genes.

reaction | equation | compartment | EC | gene rule | PMID
TRDR: Thioredoxin reductase (NADPH) | H+ + NADPH + Oxidized thioredoxin -> NADP+ + Reduced thioredoxin | cytosol | 1.8.1.9, 1.6.4.5 | SYNPCC7942_RS03195 | -
GTHPi: Glutathione peridoxase | 2 Reduced glutathione + Hydrogen peroxide -> Oxidized glutathione + 2 H2O | cytosol | 1.11.1.9 | SYNPCC7942_RS06220 | -
GTHOr: Glutathione oxidoreductase | Oxidized glutathione + H+ + NADPH <-> 2 Reduced glutathione + NADP+ | cytosol | 1.8.1.7 | SYNPCC7942_RS04355 | -

Genes: SYNPCC7942_RS03195, SYNPCC7942_RS06220, SYNPCC7942_RS04355